A human gene variant entry

Variations:
  mutations; OmimVar: 618931

Networks:
  RLR signaling (nt06519)

Diseases:
  Disorders of innate immunity (H02525)

Name of this variant: ZNFX1 mutation
KEGG variant 57169v1, Homo sapiens
Type: Loss of function
Gene: ZNFX1  zinc finger NFX1-type containing 1

References:
  Le Voyer T et al. Inherited deficiency of stress granule ZNFX1 in patients with monocytosis and mycobacterial disease. Proc Natl Acad Sci U S A 118:2102804118 (2021) doi:10.1073/pnas.2102804118
